Cxcl16 (MGI:MGI:1932682)
GO-CAM causal activity model. Organism: Mus musculus.

Annotated activities:
- Cxcl16 has chemokine activity [PMID 11017100]
- Cxcl16 has low-density lipoprotein particle receptor activity [PMID 11060282]
- Cxcl16 has scavenger receptor activity [PMID 11060282]